a nascent peptidoglycan (meso-DAP containing) with GlcNAc terminus (cpd33114) in ModelSEED biochemistry

formula C92H147N7O27P2, charge -4, mass 1845.151; SMILES CC(=O)N[C@H]1[C@H](O[C@H]2[C@H](O[C@H](C)C(=O)N[C@@H](C)C(=O)N[C@H](CCC(=O)N[C@@H](CCC[C@@H]([NH3+])C(=O)[O-])C(=O)N[C@H](C)C(=O)[O-])C(=O)[O-])[C@@H](NC(C)=O)[C@@H](OP(=O)([O-])OP(=O)([O-])OC/C=C(/C)CC/C=C(/C)CC/C=C(/C)CC/C=C(/C)CC/C=C(/C)CC/C=C(/C)CC/C=C(/C)CC/C=C(/C)CC/C=C(\C)CC/C=C(\C)CCC=C(C)C)O[C@@H]2CO)O[C@H](CO)[C@@H](O)[C@@H]1O; InChIKey ZJUCBLJPWMJPPP-FBTIMHPGSA-J

Synonyms: a nascent peptidoglycan (meso-DAP containing) with GlcNAc non-reducing terminus

MetaCyc CPD-18808

Formed in:
- a nascent peptidoglycan (meso-DAP containing) <=> a mature peptidoglycan strand with 1,6-anhydro-MurNAc terminus + a nascent peptidoglycan (meso-DAP containing) with GlcNAc terminus (rxn47317)
- a nascent peptidoglycan (meso-DAP containing) <=> a nascent peptidoglycan (meso-DAP containing) with GlcNAc terminus + GlcNAc-1,6-anhydro-MurNAc-(L-alanyl-gamma-D-glutamyl-meso-2,6-diaminopimeloyl-D-alanine) tetrapeptide (rxn60191)